# 4-Pyridoxate
KEGG compound C00847
Also called: 4-Pyridoxic acid

[Properties]
  Formula: C8H9NO4
  Exact mass: 183.0532
  Mol weight: 183.16

[Reactions]
  Pyridoxal + Oxygen + H2O <=> 4-Pyridoxate + Hydrogen peroxide (R01709, EC 1.2.3.1, 1.2.3.8)
  4-Pyridoxolactone + H2O <=> 4-Pyridoxate (R02992, EC 3.1.1.27)
  4-Pyridoxate + Acceptor <=> 2-Methyl-3-hydroxy-5-formylpyridine-4-carboxylate + Reduced acceptor (R02993, EC 1.1.99.42)

[Pathways]
  Vitamin B6 metabolism (map00750)
  Metabolic pathways (map01100)
  Microbial metabolism in diverse environments (map01120)

[Cross-references]
  CAS: 82-82-6
  PubChem: 4104
  ChEBI: 17405
  J-GLOBAL: J41.097G
